Pathway figure: Transcription Factor Rbf1 Is the Master Regulator for b-Mating Type Controlled Pathogenic Development in Ustilago maydis
Paper: The Transcription Factor Rbf1 Is the Master Regulator for b-Mating Type Controlled Pathogenic Development in Ustilago maydis . Kai Heimel, et al. PLoS Pathog. 2010 Aug;6(8):e1001035. PMC2916880, Figure 7

Caption: (A) Activation of the pheromone pathway after pheromone (Mfa) binding to the cognate receptor (Pra) triggers a signalling casacde via PKA and MAPK phospho-relays. Differential phosphorylation of the HMG transcription factor Prf1, in turn, leads to expression of the b-mating type locus gene bE and bW. (B) After cell fusion, sexual and pathogenic development is orchestrated by the bE/bW-heterodimer, coordinating the key players of important developmental steps: Clp1 is required for in planta proliferation; Rbf1 is the central transcriptional regulator, controlling appressoria formation and penetration of the host plant via the transcription factor Biz1 and the MAPK Kpp6, as well as filamentous growth and the G2 cell cycle arrest by concerted action of Biz1 and Hdp1.
